# ModE - Pasteurellales

Organism: Pasteurellales
Source: RegPrecise 3
Regulator type: Transcription factor
Regulation mode: repressor (activator)
Genomes: Haemophilus influenzae Rd KW20 (10 genes); Mannheimia succiniciproducens MBEL55E (6 genes); Pasteurella multocida subsp. multocida str. Pm70 (12 genes); Actinobacillus succinogenes 130Z (6 genes); Haemophilus parasuis SH0165 (2 genes); Aggregatibacter aphrophilus NJ8700 (12 genes)
Most common sites: ATCGCTATAAATTTATGTATATAATGAA, TTCATTATGTATTTTTTTATATAATTGA, TTCATTATACAATTTTATATATATCGAT, AGCGTTATATATTTTACTAAATAATTTT, AACGTTATTTACTTGATTATATATTGAA, TCTGTTATATACATTTATATATAACTGA

Regulated gene orthologs, most conserved first:
- modA (Molybdate ABC transporter, substrate-binding protein): 6 of 6 genomes (HI1693, MS1342, PM0744, Asuc_1559, HAPS_1456, NT05HA_1098)
- moaA (Molybdenum cofactor biosynthesis protein A): 5 of 6 genomes (HI1676, MS1021, PM0625, Asuc_1677, NT05HA_0848)
- moaC (Molybdenum cofactor biosynthesis protein C): 5 of 6 genomes (HI1675, MS1022, PM0624, Asuc_1676, NT05HA_0847)
- moaD (Molybdopterin synthase sulfur carrier subunit): 5 of 6 genomes (HI1674, MS1023, PM0623, Asuc_1675, NT05HA_0846)
- moaE (Molybdopterin synthase catalytic subunit): 5 of 6 genomes (HI1673, MS1024, PM0622, Asuc_1674, NT05HA_0845)
- modE (Molybdate-responsive transcriptional regulator ModE): 4 of 6 genomes (HI1694, MS1344, Asuc_1560, HAPS_1455)
- ybgI (Conserved metal-binding protein): 3 of 6 genomes (HI0105, PM0183, NT05HA_0380)
- momA (Predicted ABC transporter, substrate-binding protein): 3 of 6 genomes (HI1525, PM1108, NT05HA_0272)
- modB (Molybdate ABC transporter, permease protein): 3 of 6 genomes (HI1692, PM0743, NT05HA_1097)
- modC (Molybdate ABC transporter, ATP-binding protein): 3 of 6 genomes (HI1691, PM0742, NT05HA_1096)
- momB (Predicted ABC transporter, permease protein): 2 of 6 genomes (PM1109, NT05HA_0273)
- momC (Predicted ABC transporter, ATP-binding protein): 2 of 6 genomes (PM1110, NT05HA_0274)
- momD (Predicted pyrophosphorylase): 2 of 6 genomes (PM1111, NT05HA_0275)

Biological process: Molybdenum homeostasis
Effector: Molybdate
Regulator family: ModE
